Pathway figure: Modes of action and diagnostic value of miRNAs in sepsis
Paper: Modes of action and diagnostic value of miRNAs in sepsis. Nikolaos Antonakos, et al. Front Immunol. 2022;13:951798. PMC9389448, F3
Candidate Homo sapiens genes, from OCR of the figure and alias matching: CD14, MIR126, MYD88, IRAK4, TIRAP, IRAK1, IRAK2, TRAF6, TAB2, TAB3, TAB1, TNF, MIR579
Candidate Mus musculus genes, from OCR of the figure and alias matching: Cd14, Mir497, Myd88, Irak4, Tirap, Irak1, Irak2, Traf6, Tab2, Tab3, Tab1, Mir18, Tnf

Caption: miRNAs and endotoxin sensing and signaling. The figure shows the recognition and intracellular signaling events following the sensing by monocytic cells of LPS from Gram-negative bacteria. LPS aggregates are dissociated by the LPS-binding protein (LBP). LPS/LBP complexes are transferred to CD14, a glycosylphosphatidylinositol-anchored molecule expressed on the membrane of monocytic cells. CD14 transfers LPS to TLR4 together with MD-2. This induces the recruitment of TIR domain-containing adaptor protein (TIRAP) and myeloid differentiation primary response gene (MyD88). MyD88 is involved in early nuclear factor-κB (NF-κB) activation and pro-inflammatory gene expression. NF-κB signaling is involved in the expression of many miRNAs. For reasons of simplicity, we did not depict the TIR domain-containing adaptor inducing IFNβ (TRIF)-dependent, MyD88 independent, pathway involved in IRF signaling and late NF-κB activation. Red lines depict inhibition, while green lines depict activation (by miRNAs). eCIRP, extracellular cold-inducible RNA binding protein; IκB, inhibitory kappa B; IKK, IκB kinase; IRAK, IL-1 receptor-associated kinase-1; TAB, transforming growth factor-β (TGF-β) activated kinase 1; TRAF, TNF receptor-associated factor; TAK1, TGF-β activated kinase-1.
